Protein lipoylation via endogenous pathway in Populus trichocarpa (Western balsam poplar) (Populus balsamifera subsp. trichocarpa)

Class: Protein modification

Sub-pathway: protein N(6)-(lipoyl)lysine from octanoyl-[acyl-carrier-protein]
Step 2 of 2: Lipoyl synthase, mitochondrial, gene LIP1, UniProt B9H5L9, EC 2.8.1.8
  [[Fe-S] cluster scaffold protein carrying a second [4Fe-4S](2+) cluster] + N(6)-octanoyl-L-lysyl-[protein] + 2 oxidized [2Fe-2S]-[ferredoxin] + 2 S-adenosyl-L-methionine + 4 H(+) = [[Fe-S] cluster scaffold protein] + N(6)-[(R)-dihydrolipoyl]-L-lysyl-[protein] + 4 Fe(3+) + 2 hydrogen sulfide + 2 5'-deoxyadenosine + 2 L-methionine + 2 reduced [2Fe-2S]-[ferredoxin] [RHEA:16585]
  Cofactors: [4Fe-4S] cluster
  Location: Mitochondrion
  Function: Catalyzes the radical-mediated insertion of two sulfur atoms into the C-6 and C-8 positions of the octanoyl moiety bound to the lipoyl domains of lipoate-dependent enzymes, thereby converting the octanoylated domains into lipoylated derivatives.
  Evidence for the pathway: by sequence model
Step 2 of 2: Lipoyl synthase 1, chloroplastic, gene LIP1P-1, UniProt B9I666, EC 2.8.1.8
  [[Fe-S] cluster scaffold protein carrying a second [4Fe-4S](2+) cluster] + N(6)-octanoyl-L-lysyl-[protein] + 2 oxidized [2Fe-2S]-[ferredoxin] + 2 S-adenosyl-L-methionine + 4 H(+) = [[Fe-S] cluster scaffold protein] + N(6)-[(R)-dihydrolipoyl]-L-lysyl-[protein] + 4 Fe(3+) + 2 hydrogen sulfide + 2 5'-deoxyadenosine + 2 L-methionine + 2 reduced [2Fe-2S]-[ferredoxin] [RHEA:16585]
  Cofactors: [4Fe-4S] cluster
  Location: Plastid, chloroplast
  Evidence for the pathway: by sequence model
Step 2 of 2: Lipoyl synthase 2, chloroplastic, gene LIP1P-2, UniProt B9N2B0, EC 2.8.1.8
  [[Fe-S] cluster scaffold protein carrying a second [4Fe-4S](2+) cluster] + N(6)-octanoyl-L-lysyl-[protein] + 2 oxidized [2Fe-2S]-[ferredoxin] + 2 S-adenosyl-L-methionine + 4 H(+) = [[Fe-S] cluster scaffold protein] + N(6)-[(R)-dihydrolipoyl]-L-lysyl-[protein] + 4 Fe(3+) + 2 hydrogen sulfide + 2 5'-deoxyadenosine + 2 L-methionine + 2 reduced [2Fe-2S]-[ferredoxin] [RHEA:16585]
  Cofactors: [4Fe-4S] cluster
  Location: Plastid, chloroplast
  Evidence for the pathway: by sequence model
